MNXR130228: pancreatic ribonuclease

Reaction: 3'-UMP + uridine = Uridine monophosphate-uridine + H2O
Not balanced or not checked.
EC numbers: 4.6.1.18 (pancreatic ribonuclease)

The same reaction in each source database:
- SABIO-RK 11040: H2O + Uridine monophosphate-uridine = Uridine + Uridine 3'-phosphate
